Curated chemical-gene interactions, Comparative Toxicogenomics Database
Organism: Homo sapiens

The compound results in increased secretion of protein:
- ADM, BDNF, CCL2, CCL7, CRP, CSF1, CXCL1, CXCL5, CXCL8, DKK1, FGF2, FLT3LG, GDF15, ICAM1, IL11, IL24, IL31, IL32, IL4, IL6, LIF, MMP9, PLAUR, PTX3, SHBG, SPP1, TFF3, TNFSF13B (PMID 34883095)

The compound results in increased expression of protein modified form:
- CREB1, FOS, JUN, MAPK1, MAPK3, MAPK8, MAPK9 (PMID 34883095)

The compound results in increased expression of protein:
- ALDH1A1, CCT2, RPLP0 (PMID 17321558)
- FOS, HMOX1, JUN (PMID 34883095)

The compound results in decreased secretion of protein:
- CCL19, FGF7, IGFBP3 (PMID 34883095)

The compound results in increased cleavage of protein:
- CASP3 (PMID 34883095)

The compound results in decreased activity of protein:
- GLS (PMID 19428935)

The compound results in decreased expression of protein:
- GLS (PMID 19428935)

Interactions in context:
- benzyloxycarbonylleucyl-leucyl-leucine aldehyde inhibits the reaction [the compound results in increased degradation of GLS protein alternative form] (PMID 22493432)
- the compound results in decreased expression of and results in decreased activity of GLS protein (PMID 17321558)
- the compound results in increased degradation of [GLS protein alternative form binds to GLS protein alternative form binds to GLS protein alternative form binds to GLS protein alternative form] (PMID 22493432)
- lactacystin inhibits the reaction [the compound results in increased degradation of GLS protein alternative form] (PMID 22493432)
- LONP1 mutant form inhibits the reaction [the compound results in increased degradation of [GLS protein alternative form binds to GLS protein alternative form binds to GLS protein alternative form binds to GLS protein alternative form]] (PMID 22493432)

Effects on cell and tissue processes:
- the compound results in increased cell population proliferation, in Cerebellum, Astrocytes, Cells, Cultured (PMID 34883095)
- the compound results in increased positive regulation of p38MAPK cascade, in Cerebellum, Astrocytes, Cells, Cultured (PMID 34883095)

Compound: diphenylarsinic acid (MeSH C493087)
